Reaction: Heparin <-> alpha-deltaUA-GlcNS6S + alpha-deltaUA-GlcN + alpha-deltaUA-GlcNAc (SABIO-RK)

Bacteroides stercoris: heparin-sulfate lyase (EC 4.2.2.8), hepC (C7EXL6). Source: Cloning, overexpression, and characterization of recombinant heparinase III from Bacteroides stercoris HJ-15 (PMID 19908038).
  Heparin => alpha-deltaUA-GlcN + alpha-deltaUA-GlcNAc + alpha-deltaUA-GlcNS6S; rate law Michaelis-Menten; recombinant; pH 6.6, 45 °C; Km(Heparin) 0.4228 mg/ml, Vmax 0.0003577 katal g^-1